One subsystem of iRhto1108C (BioModels MODEL2408140001), a genome-scale metabolic model of an unnamed organism: 26 reactions and 10 genes.
The model assigns no subsystems; reactions are grouped by the KEGG pathway of their KEGG reaction, so a group may be only a fragment of its pathway.

1. ACP S-acetyltransferase, EC 2.3.1.38
   ACP1 + acetyl-CoA <=> acetyl-ACP + CoA  (mitochondrion)
   Genes: ACP1

2. enoyl-ACP reductase (butanoyl-ACP), EC 1.3.1.10
   trans-but-2-enoyl-ACP + H+ + NADPH => butanoyl-ACP + NADP(+)  (mitochondrion)
   Genes: ETR1

3. enoyl-ACP reductase (hexanoyl-ACP), EC 1.3.1.10
   H+ + NADPH + trans-hex-2-enoyl-ACP => hexanoyl-ACP + NADP(+)  (mitochondrion)
   Genes: ETR1

4. enoyl-ACP reductase (n-C8:0), EC 1.3.1.10
   H+ + NADPH + trans-oct-2-enoyl-ACP => NADP(+) + octanoyl-ACP  (mitochondrion)
   Genes: ETR1

5. 3-oxoacyl-ACP synthase (n-C14:0), EC 2.3.1.86
   Dodecanoyl-ACP + H+ + malonyl-ACP => 3-oxotetradecanoyl-ACP + ACP1 + CO2  (cytoplasm)
   Genes: FAS2,FAS1

6. 3-oxoacyl-ACP reductase (n-C14:0), EC 1.1.1.100, 2.3.1.-, 2.3.1.85
   3-oxotetradecanoyl-ACP + H+ + NADPH <=> (R)-3-Hydroxytetradecanoyl-[acyl-carrier protein] + NADP(+)  (cytoplasm)
   Genes: FAS2,FAS1 or OAR1_rt or OAR2_rt or OAR3_rt

7. 3-hydroxyacyl-ACP dehydratase (n-C14:0), EC 2.3.1.-, 2.3.1.85, 2.3.1.86
   (R)-3-Hydroxytetradecanoyl-[acyl-carrier protein] => H2O + Trans-Tetradec-2-enoyl-[acyl-carrier protein]  (cytoplasm)
   Genes: FAS1

8. 3-oxoacyl-ACP reductase (n-C8:0), EC 1.1.1.100, 2.3.1.-, 2.3.1.85
   3-Oxooctanoyl-[acyl-carrier protein] + H+ + NADPH <=> (R)-3-Hydroxyoctanoyl-[acyl-carrier protein] + NADP(+)  (cytoplasm)
   Genes: FAS2,FAS1 or OAR1_rt or OAR2_rt or OAR3_rt

9. 3-hydroxyacyl-thioester dehydratase (trans-oct-2-enoyl-ACP), EC 2.3.1.-, 2.3.1.85, 2.3.1.86
   (R)-3-Hydroxyoctanoyl-[acyl-carrier protein] => H2O + trans-oct-2-enoyl-ACP  (cytoplasm)
   Genes: FAS1

10. 3-oxoacyl-ACP reductase (n-C6:0), EC 1.1.1.100, 2.3.1.-, 2.3.1.85
   3-Oxohexanoyl-ACP + H+ + NADPH <=> 3-hydroxyhexanoyl-ACP + NADP(+)  (cytoplasm)
   Genes: FAS2,FAS1 or OAR1_rt or OAR2_rt or OAR3_rt

11. 3-oxoacyl-ACP reductase (n-C10:0), EC 1.1.1.100, 2.3.1.-, 2.3.1.85
   3-Oxodecanoyl-[acyl-carrier protein] + H+ + NADPH <=> (R)-3-Hydroxydecanoyl-[acyl-carrier protein] + NADP(+)  (cytoplasm)
   Genes: FAS2,FAS1 or OAR1_rt or OAR2_rt or OAR3_rt

12. 3-hydroxyacyl-ACP dehydratase (n-C10:0), EC 2.3.1.-, 2.3.1.85, 2.3.1.86
   (R)-3-Hydroxydecanoyl-[acyl-carrier protein] => H2O + Trans-Dec-2-enoyl-[acyl-carrier protein]  (cytoplasm)
   Genes: FAS1

13. enoyl-ACP reductase (n-C10:0), EC 2.3.1.86
   H+ + NADPH + Trans-Dec-2-enoyl-[acyl-carrier protein] => Decanoyl-ACP (n-C10:0ACP) + NADP(+)  (cytoplasm)
   Genes: FAS1

14. 3-oxoacyl-ACP synthase (n-C12:0), EC 2.3.1.86
   Decanoyl-ACP (n-C10:0ACP) + H+ + malonyl-ACP => 3-Oxododecanoyl-[acyl-carrier protein] + ACP1 + CO2  (cytoplasm)
   Genes: FAS2,FAS1

15. 3-oxoacyl-ACP reductase (n-C12:0), EC 1.1.1.100, 2.3.1.-, 2.3.1.85
   3-Oxododecanoyl-[acyl-carrier protein] + H+ + NADPH <=> (R)-3-Hydroxydodecanoyl-[acyl-carrier protein] + NADP(+)  (cytoplasm)
   Genes: FAS2,FAS1 or OAR1_rt or OAR2_rt or OAR3_rt

16. 3-hydroxyacyl-ACP dehydratase (n-C12:0), EC 2.3.1.-, 2.3.1.85, 2.3.1.86
   (R)-3-Hydroxydodecanoyl-[acyl-carrier protein] => H2O + Trans-Dodec-2-enoyl-[acyl-carrier protein]  (cytoplasm)
   Genes: FAS1

17. Beta-ketoacyl-ACP synthase (n-C4:0)
   acetyl-ACP + H+ + malonyl-ACP <=> ACP1 + acetoacetyl-ACP + CO2  (cytoplasm)
   Genes: FAS2,FAS1

18. 3-oxoacyl-ACP synthase (n-C10:0), EC 2.3.1.86
   H+ + malonyl-ACP + octanoyl-ACP => 3-Oxodecanoyl-[acyl-carrier protein] + ACP1 + CO2  (cytoplasm)
   Genes: FAS2,FAS1

19. 3-hydroxyacyl-ACP dehydratase (n-C18:0), EC 2.3.1.-, 4.2.1.-, 4.2.1.61
   (R)-3-Hydroxyoctadecanoyl-[acyl-carrier protein] => H2O + Trans-octadec-2-enoyl-[acyl-carrier protein]  (cytoplasm)
   Genes: FAS1

20. 3-oxoacyl-ACP synthase (n-C16:0), EC 2.3.1.86
   H+ + malonyl-ACP + Myristoyl-ACP => 3-oxohexadecanoyl-ACP + ACP1 + CO2  (cytoplasm)
   Genes: FAS2,FAS1

21. 3-oxoacyl-ACP synthase (n-C8:0), EC 2.3.1.86
   H+ + hexanoyl-ACP + malonyl-ACP => 3-Oxooctanoyl-[acyl-carrier protein] + ACP1 + CO2  (cytoplasm)
   Genes: FAS2,FAS1

22. 3-oxoacyl-ACP synthase (n-C6:0), EC 2.3.1.86
   butanoyl-ACP + H+ + malonyl-ACP => 3-Oxohexanoyl-ACP + ACP1 + CO2  (cytoplasm)
   Genes: FAS2,FAS1

23. 3-oxoacyl-ACP synthase (n-C18:0), EC 2.3.1.41
   H+ + malonyl-ACP + hexadecanoyl-ACP => 3-Oxooctadecanoyl-[acyl-carrier protein] + ACP1 + CO2  (cytoplasm)
   Genes: FAS2,FAS1

24. 3-hydroxyacyl-ACP dehydratase (n-C16:0), EC 2.3.1.-, 2.3.1.85, 2.3.1.86
   R-3-hydroxypalmitoyl-acyl-carrierprotein- => H2O + (2E)-Hexadecenoyl-ACP  (cytoplasm)
   Genes: FAS1

25. malonyl-CoA-ACP transacylase, EC 2.3.1.39
   ACP1 + malonyl-CoA <=> CoA + malonyl-ACP  (mitochondrion)
   Genes: rt8174 and ACP1

26. acetyl-CoA carboxylase, reaction, EC 6.4.1.2
   acetyl-CoA + ATP + bicarbonate => ADP + H+ + malonyl-CoA + phosphate  (cytoplasm)
   Genes: BPL1 and ACC1,HFA1

Genes: ACP1, ETR1, FAS2,FAS1, FAS1, OAR1_rt, OAR2_rt, OAR3_rt, rt8174, BPL1, ACC1,HFA1

Subsystem: Fatty acid biosynthesis